Organism: Deinococcus geothermalis (strain DSM 11300 / CIP 105573 / AG-3a)

Sub-pathway: UDP from UMP (UMPK route)
Step 1 of 1: Uridylate kinase, gene pyrH (Dgeo_1047), UniProt Q1IZI8, EC 2.7.4.22
  UMP + ATP = UDP + ADP [RHEA:24400]
  Regulation: Allosterically activated by GTP. Inhibited by UTP.
  Location: Cytoplasm
  Function: Catalyzes the reversible phosphorylation of UMP to UDP.
  Evidence for the pathway: by sequence model

Sub-pathway: CTP from UDP
Step 2 of 2: CTP synthase, gene pyrG (Dgeo_0827), UniProt Q1J055, EC 6.3.4.2
  UTP + L-glutamine + ATP + H2O = CTP + L-glutamate + ADP + phosphate + 2 H(+) [RHEA:26426]
  L-glutamine + H2O = L-glutamate + NH4(+) [RHEA:15889]
  UTP + NH4(+) + ATP = CTP + ADP + phosphate + 2 H(+) [RHEA:16597]
  Regulation: Allosterically activated by GTP, when glutamine is the substrate; GTP has no effect on the reaction when ammonia is the substrate. The allosteric effector GTP functions by stabilizing the protein conformation that binds the tetrahedral intermediate(s) formed during glutamine hydrolysis. Inhibited by the product CTP, via allosteric rather than competitive inhibition.
  Evidence for the pathway: by sequence model

Pathway: CTP biosynthesis via de novo pathway (pyrimidine metabolism) in Deinococcus geothermalis (strain DSM 11300 / CIP 105573 / AG-3a).
